Candidate Homo sapiens genes, from OCR of the figure and alias matching: AKT2, MDM2, AN, SMAD2, SMAD3, CDH1, GSK3B, FYN, ATF4, FGF21, SIRT1
Candidate Mus musculus genes, from OCR of the figure and alias matching: Akt2, Mdm2, Smad2, Smad3, Cdh1, Fyn, Atf4, Fgf21, Sirt1

Caption: The therapeutic effect of FGF21 on DN. Endoplasmic reticulum stress activates ATF4, which induce FGF21 expression. FGF21 protects kidney damage by activating multiple signaling pathways. PI3K/AKT pathway is shown to the left, STAT5 pathway in the middle and AMPK/SIRT1 on the right.
Paper: The Multiple Roles of Fibroblast Growth Factor in Diabetic Nephropathy. Junyu Deng, et al. J Inflamm Res. 2021;14:5273-5290. PMC8524061, F5
Pathway figure: Multiple Roles of Fibroblast Growth Factor in Diabetic Nephropathy
